# Syp, synaptophysin (Rattus norvegicus)

Lipid-related gene in the LIPID MAPS Proteome Database (LMP012438). Gene ID 24804. UniProt P07825.

Synonyms: Syp1;
Alternate names: synaptophysin; major synaptic vesicle protein p38;
Map Location: Xq13-q14
Summary: may play a role in synaptic vesicle organization and synaptic plasticity [RGD, Feb 2006]
Function: Possibly involved in structural functions as organizing other membrane components or in targeting the vesicles to the plasma membrane. Involved in the regulation of short-term and long-term synaptic plasticity (By similarity)
Ptm: Ubiquitinated; mediated by SIAH1 or SIAH2 and leading to its subsequent proteasomal degradation.
Similarity: Belongs to the synaptophysin/synaptobrevin family
Similarity: Contains 1 MARVEL domain. {ECO:0000255 PROSITE- ProRule:PRU00581}.
Subcellular Location: Cytoplasmic vesicle, secretory vesicle, synaptic vesicle membrane; Multi-pass membrane protein. Cell junction, synapse, synaptosome.
Subunit: Homohexamer or homotetramer. Interacts with SRCIN1 (By similarity)
Tissue Specificity: Characteristic of a type of small (30-80 nm) neurosecretory vesicles, including presynaptic vesicles, but also vesicles of various neuroendocrine cells of both neuronal and epithelial phenotype.
GO function: cholesterol binding (IEA); protein complex binding (IPI); protein domain specific binding (IPI); syntaxin-1 binding (IDA); transporter activity (IEA)
GO process: cellular response to organic substance (IEA); endocytosis (IMP); regulation of long-term neuronal synaptic plasticity (IEA); regulation of neuronal synaptic plasticity (NAS); regulation of opioid receptor signaling pathway (IDA); regulation of short-term neuronal synaptic plasticity (IEA)
GO component: cell junction (IEA); excitatory synapse (IDA); integral component of synaptic vesicle membrane (IBA); intracellular organelle (IDA); neuron projection (IDA); neuron projection terminus (IDA); presynaptic active zone (IEA); presynaptic membrane (IEA); protein complex (IDA); synaptic vesicle (IDA)
Domains: Marvel domain; Synaptophysin; Synaptophysin/synaptoporin